O,O-diethyl O-3,5,6-trichloro-2-pyridyl phosphate
Lumbricus terrestris, Comparative Toxicogenomics Database, MeSH C009618

Interactions in context:
- O,O-diethyl O-3,5,6-trichloro-2-pyridyl phosphate results in increased phosphorylation of and results in decreased activity of ACHE protein (PMID 17705652)
- pralidoxime inhibits the reaction [O,O-diethyl O-3,5,6-trichloro-2-pyridyl phosphate results in increased phosphorylation of and results in decreased activity of ACHE protein] (PMID 17705652)
